# MAB21L1
Organism: Homo sapiens

Complexes listed under this subunit:
MAB21L1 x5 [PDB; PDB:5eom, PDB:5eog]